Organism: Homo sapiens

Ligands in cell-cell communication lists:
APOA1 (Apolipoprotein A-I): listed by NicheNet v1; predicted

Receptor: OR5H6
Protein name: Olfactory receptor 5H6